enabled by MNN4 Scer
Organism: Saccharomyces cerevisiae S288C
Type: Gene Ontology causal activity model

Steps, upstream to downstream:
1. activity of SVP26 [mutant phenotype: PMID 30842360]
   is causally upstream of or within step 2 (COPII-coated vesicle cargo loading) [mutant phenotype: PMID 30842360]
2. COPII-coated vesicle cargo loading
   input: MNN4 [PMID 30842360]
3. activity of SVP26 [mutant phenotype: PMID 30842360]
   is causally upstream of or within step 4 (endoplasmic reticulum to Golgi vesicle-mediated transport) [mutant phenotype: PMID 30842360]
4. endoplasmic reticulum to Golgi vesicle-mediated transport
   input: MNN4 [PMID 30842360]
5. activity of KTR6 [mutant phenotype: PMID 30842360]
   is causally upstream of or within step 6 (endoplasmic reticulum to Golgi vesicle-mediated transport) [mutant phenotype: PMID 30842360]
6. endoplasmic reticulum to Golgi vesicle-mediated transport
   input: MNN4 [PMID 30842360]
Other statements:
- KTR6 (located in endoplasmic reticulum) [direct assay: PMID 30842360]
- MNN4 (located in Golgi apparatus) [direct assay: PMID 30842360]

Gene products: KTR6, MNN4, SVP26